# ATP + L-Arginine <=> Diphosphate + (L-Arginyl)adenylate
KEGG reaction R12572

Equation
ATP + L-Arginine <=> Diphosphate + (L-Arginyl)adenylate

Compounds
- ATP (C00002, C10H16N5O13P3)
- Diphosphate (C00013, H4P2O7)
- L-Arginine (C00062, C6H14N4O2)
- (L-Arginyl)adenylate (C22264)

Enzymes
- L-arginine---[L-arginyl-carrier protein] ligase (EC 6.2.1.63)

Comment
- the first step of two-step reaction (see R12573, R12572+R12574)

Cross-references
- RHEA: 62499
